Organism: Homo sapiens
Source: PhosphoSitePlus regulatory sites

Modified sites with a known effect (2):
- S288 phosphorylation: ESRSPQQsAALPRRY | process: cell cycle regulation | note: required for mitotic chromosome segregation | PMID 28717250
- S492 phosphorylation: FVQETELsQRIRDWE | domain CNDH2_C | function: intracellular localization | process: cell cycle regulation | note: chromosome condensation | PMID 24934155

Protein: NCAPH2 (non-SMC condensin II complex subunit H2)
Protein type: Cell cycle regulation; Endoplasmic reticulum; Membrane protein, integral
UniProt: Q6IBW4
